Organism: Yersinia pestis bv. Antiqua (strain Angola)

Sub-pathway: AMP from ADP
Step 1 of 1: Adenylate kinase, gene adk (YpAngola_A2894), UniProt A9R0Q7, EC 2.7.4.3
  AMP + ATP = 2 ADP [RHEA:12973]
  Location: Cytoplasm
  Evidence for the pathway: by sequence model

Sub-pathway: AMP from adenine
Step 1 of 1: Adenine phosphoribosyltransferase, gene apt (YpAngola_A2888), UniProt A9R0Q1, EC 2.4.2.7
  AMP + diphosphate = 5-phospho-alpha-D-ribose 1-diphosphate + adenine [RHEA:16609]
  Location: Cytoplasm
  Evidence for the pathway: by sequence model

Pathway: AMP biosynthesis via salvage pathway (purine metabolism) in Yersinia pestis bv. Antiqua (strain Angola).
